# References for The Betaine/Carnitine/Choline Transporter (BCCT) Family (TC 2.A.15)

Boscari, A., K. Mandon, L. Dupont, M.C. Poggi, and D. Le Rudulier. (2002). BetS is a major glycine betaine/proline betaine transporter required for early osmotic adjustment in Sinorhizobium meliloti. J. Bacteriol. 184: 2654-2663.
Chen, C. and G.A. Beattie. (2008). Pseudomonas syringae BetT is a low-affinity choline transporter that is responsible for superior osmoprotection by choline over glycine betaine. J. Bacteriol. 190(8): 2717-2725.
Eichler, K., F. Bourgis, A. Buchet, H.P. Kleber, and M.A. Mandrand-Berthelot. (1994). Molecular characterization of the cai operon necessary for carnitine metabolism in Escherichia coli. Mol. Microbiol. 13: 775-786.
Gärtner, R.M., C. Perez, C. Koshy, and C. Ziegler. (2011). Role of Bundle Helices in a Regulatory Crosstalk in the Trimeric Betaine Transporter BetP. J. Mol. Biol. 414: 327-336.
Ge, L., C. Perez, I. Waclawska, C. Ziegler, and D.J. Muller. (2011). Locating an extracellular K+-dependent interaction site that modulates betaine-binding of the Na+-coupled betaine symporter BetP. Proc. Natl. Acad. Sci. USA 108: E890-898.
Güler, G., R.M. Gärtner, C. Ziegler, and W. Mäntele. (2016). Lipid-Protein Interactions in the Regulated Betaine Symporter BetP Probed by Infrared Spectroscopy. J. Biol. Chem. 291: 4295-4307.
Hohle, T.H. and M.R. O'Brian. (2009). The mntH gene encodes the major Mn2+ transporter in Bradyrhizobium japonicum and is regulated by manganese via the Fur protein. Mol. Microbiol. 72: 399-409.
Jung, H., M. Buchholz, J. Clausen, M. Nietschke, A. Revermann, R. Schmid, and K. Jung. (2002). CaiT of Escherichia coli, a new transporter catalyzing L-carnitine/γ-butyrobetaine exchange. J. Biol. Chem. 277: 39251-39258.
Kalayil, S., S. Schulze, and W. Kühlbrandt. (2013). Arginine oscillation explains Na+ independence in the substrate/product antiporter CaiT. Proc. Natl. Acad. Sci. USA 110: 17296-17301.
Kappes, R.M., B. Kempf, and E. Bremer. (1996). Three transport systems for the osmoprotectant glycine betaine operate in Bacillus subtilis: characterization of OpuD. J. Bacteriol. 178: 5071-5079.
Kempf, B. and E. Bremer. (1998). Uptake and synthesis of compatible solutes as microbial stress responses to high-osmolality environments. Arch. Microbiol. 170: 319-330.
Khafizov K., Perez C., Koshy C., Quick M., Fendler K., Ziegler C. and Forrest LR. (2012). Investigation of the sodium-binding sites in the sodium-coupled betaine transporter BetP. Proc Natl Acad Sci U S A. 109(44):E3035-44.
Krämer, R. and S. Morbach. (2004). BetP of Corynebacterium glutamicum, a transporter with three different functions: betaine transport, osmosensing, and osmoregulation. Biochim. Biophys. Acta. 1658: 31-36.
Lamark, T., I. Kaasen, M.W. Eshoo, P. Falkenberg, J. McDougall, and A.R. Strom. (1991). DNA sequence and analysis of the betgenes encoding the osmoregulatory choline-glycine betaine pathway of Escherichia coli. Mol. Microbiol. 5: 1049-1064.
Leone, V., R.T. Bradshaw, C. Koshy, P.S. Lee, C. Fenollar-Ferrer, V. Heinz, C. Ziegler, and L.R. Forrest. (2022). Insights into autoregulation of a membrane protein complex by its cytoplasmic domains. Biophys. J. [Epub: Ahead of Print]
Lu, W.D., B.S. Zhao, D.Q. Feng, L. Wang, and S.S. Yang. (2005). [Construction of the genomic library of Halobacillus sp. D8 and isolation of the glycine betaine transporter betH gene]. Wei Sheng Wu Xue Bao 45: 451-454.
Perez, C., B. Faust, A.R. Mehdipour, K.A. Francesconi, L.R. Forrest, and C. Ziegler. (2014). Substrate-bound outward-open state of the betaine transporter BetP provides insights into Na+ coupling. Nat Commun 5: 4231.
Peter, H., B. Weil, A. Burkovski, R. Krämer, and S. Morbach. (1998). Corynebacterium glutamicumis equipped with four secondary carriers for compatible solutes: identification, sequencing, and characterization of the proline/ectoine uptake system, ProP, and the ectoine/proline/glycine betaine carrier, EctP. J. Bacteriol. 180: 6005-6012.
Ressl, S., A.C. Terwisscha van Scheltinga, C. Vonrhein, V. Ott, and C. Ziegler. (2009). Molecular basis of transport and regulation in the Na+/betaine symporter BetP. Nature 458: 47-52.
Rübenhagen, R., H. Rönsch, H. Jung, R. Krämer, and S. Morbach. (2000). Osmosensor and osmoregulator properties of the betaine carrier BetP from Corynebacterium glutamicumin proteoliposomes. J. Biol. Chem. 275: 735-741.
Saier, M.H., Jr., B.H. Eng, S. Fard, J. Garg, D.A. Haggerty, W.J. Hutchinson, D.L. Jack, E.C. Lai, H.J. Liu, D.P. Nusinew, A.M. Omar, S.S. Pao, I.T. Paulsen, J.A. Quan, M. Sliwinski, T.-T. Tseng, S. Wachi, and G.B. Young. (1999). Phylogenetic characterization of novel transport protein families revealed by genome analyses. Biochim. Biophys. Acta 1422: 1-56.
Schulze, S., S. Köster, U. Geldmacher, A.C. Terwisscha van Scheltinga, and W. Kühlbrandt. (2010). Structural basis of Na+-independent and cooperative substrate/product antiport in CaiT. Nature 467: 233-236.
Tang, L., L. Bai, W.H. Wang, and T. Jiang. (2010). Crystal structure of the carnitine transporter and insights into the antiport mechanism. Nat Struct Mol Biol 17: 492-496.
Tantirimudalige, S., T.S.C. Buckley, A. Chandramohan, R.M. Richter, C. Ziegler, and G.S. Anand. (2022). Hyperosmotic Stress Allosterically Reconfigures Betaine Binding Pocket in BetP. J. Mol. Biol. 167747. [Epub: Ahead of Print]
Tsai, C.J., K. Khafizov, J. Hakulinen, L.R. Forrest, L.R. Forrest, R. Krämer, W. Kühlbrandt, and C. Ziegler. (2011). Structural asymmetry in a trimeric Na+/betaine symporter, BetP, from Corynebacterium glutamicum. J. Mol. Biol. 407: 368-381.
Tøndervik, A. and A.R. Strøm. (2007). Membrane topology and mutational analysis of the osmotically activated BetT choline transporter of Escherichia coli. Microbiology 153: 803-813.
Ziegler, C., E. Bremer, and R. Krämer. (2010). The BCCT family of carriers: from physiology to crystal structure. Mol. Microbiol. 78: 13-34.
Ziegler, C., S. Morbach, D. Schiller, R. Krämer, C. Tziatzios, D. Schubert, and W. Kühlbrandt. (2004). Projection structure and oligomeric state of the osmoregulated sodium/glycine betaine symporter BetP of Corynebacterium glutamicum. J. Mol. Biol. 337: 1137-1147.